Kinetic measurements of one enzymatic reaction
Escherichia coli: phosphoribosylglycinamide formyltransferase (EC 2.1.2.2), purN (P08179). Source: Subcloning, characterization, and affinity labeling of Escherichia coli glycinamide ribonucleotide transformylase (PMID 2185839).
  - forward direction; recombinant; 26 °C; concentration(unknown compound) 1e-09 to 5e-09 M, kcat 33 ± 2 s^-1, concentration(10-Formyl-5,8-dideazafolate) 0.0001 M, Km(Carbocyclic glycinamide ribonucleotide) 4.65e-05 ± 4.5e-06 M

Reaction: 10-Formyl-5,8-dideazafolate + Carbocyclic glycinamide ribonucleotide <-> 5,8-Dideazafolate + N-Formyl carbocyclic glycinamide ribonucleotide (SABIO-RK)